Recon3D: Transport, extracellular (part 13 of 15)
Organism: Homo sapiens
2651 reactions and 291 genes.

2105. Transport of AsntyrPhe, Extracellular
   Asparaginyl-Tyrosyl-Phenylalanine [extracellular space] + H+ [extracellular space] <-> Asparaginyl-Tyrosyl-Phenylalanine [cytosol] + H+ [cytosol]
   Genes: SLC15A1 or SLC15A2

2106. Transport of AsntyrThr, Extracellular
   Asparaginyl-Tyrosyl-Threonine [extracellular space] + H+ [extracellular space] <-> Asparaginyl-Tyrosyl-Threonine [cytosol] + H+ [cytosol]
   Genes: SLC15A1 or SLC15A2

2107. Transport of AspGlu, Extracellular
   Aspartyl-Glutamate [extracellular space] + H+ [extracellular space] <-> Aspartyl-Glutamate [cytosol] + H+ [cytosol]
   Genes: SLC15A1 or SLC15A2

2108. Transport of CysCys, Extracellular
   Cystyl-Cysteine [extracellular space] + H+ [extracellular space] <-> Cystyl-Cysteine [cytosol] + H+ [cytosol]
   Genes: SLC15A1 or SLC15A2

2109. Transport of CysGlnMet, Extracellular
   Cystyl-Glutaminyl-Methionine [extracellular space] + H+ [extracellular space] <-> Cystyl-Glutaminyl-Methionine [cytosol] + H+ [cytosol]
   Genes: SLC15A1 or SLC15A2

2110. Transport of CystyrAsn, Extracellular
   Cystyl-Tyrosyl-Asparagine [extracellular space] + H+ [extracellular space] <-> Cystyl-Tyrosyl-Asparagine [cytosol] + H+ [cytosol]
   Genes: SLC15A1 or SLC15A2

2111. Transport of GlnAsnGln, Extracellular
   Glutaminyl-Asparaginyl-Glutamine [extracellular space] + H+ [extracellular space] <-> Glutaminyl-Asparaginyl-Glutamine [cytosol] + H+ [cytosol]
   Genes: SLC15A1 or SLC15A2

2112. Transport of GlnHisHis, Extracellular
   Glutaminyl-Histidyl-Histidine [extracellular space] + H+ [extracellular space] <-> Glutaminyl-Histidyl-Histidine [cytosol] + H+ [cytosol]
   Genes: SLC15A1 or SLC15A2

2113. Transport of LysCysHis, Extracellular
   H+ [extracellular space] + Lysyl-Cysteinyl-Histidine [extracellular space] <-> H+ [cytosol] + Lysyl-Cysteinyl-Histidine [cytosol]
   Genes: SLC15A1 or SLC15A2

2114. Transport of LysPheIle, Extracellular
   H+ [extracellular space] + Lysyl-Phenylalanyl-Isoleucine [extracellular space] <-> H+ [cytosol] + Lysyl-Phenylalanyl-Isoleucine [cytosol]
   Genes: SLC15A1 or SLC15A2

2115. Transport of LysTrpArg, Extracellular
   H+ [extracellular space] + Lysyl-Tryptophanyl-Arginine [extracellular space] <-> H+ [cytosol] + Lysyl-Tryptophanyl-Arginine [cytosol]
   Genes: SLC15A1 or SLC15A2

2116. Transport of LysValTrp, Extracellular
   H+ [extracellular space] + Lysyl-Valyl-Tryptophan [extracellular space] <-> H+ [cytosol] + Lysyl-Valyl-Tryptophan [cytosol]
   Genes: SLC15A1 or SLC15A2

2117. Transport of MetAsntyr, Extracellular
   H+ [extracellular space] + Methionyl-Asparaginyl-Tyrosine [extracellular space] <-> H+ [cytosol] + Methionyl-Asparaginyl-Tyrosine [cytosol]
   Genes: SLC15A1 or SLC15A2

2118. Transport of MetHisLys, Extracellular
   H+ [extracellular space] + Methionyl-Histidyl-Lysine [extracellular space] <-> H+ [cytosol] + Methionyl-Histidyl-Lysine [cytosol]
   Genes: SLC15A1 or SLC15A2

2119. Transport of MetMetIle, Extracellular
   H+ [extracellular space] + Methionyl-Methionyl-Isoleucine [extracellular space] <-> H+ [cytosol] + Methionyl-Methionyl-Isoleucine [cytosol]
   Genes: SLC15A1 or SLC15A2

2120. Transport of MetPheArg, Extracellular
   H+ [extracellular space] + Methionyl-Phenylalanyl-Arginine [extracellular space] <-> H+ [cytosol] + Methionyl-Phenylalanyl-Arginine [cytosol]
   Genes: SLC15A1 or SLC15A2

2121. Transport of PheGlnPhe, Extracellular
   H+ [extracellular space] + Phenylalanyl-Glutaminyl-Phenylalanine [extracellular space] <-> H+ [cytosol] + Phenylalanyl-Glutaminyl-Phenylalanine [cytosol]
   Genes: SLC15A1 or SLC15A2

2122. Transport of PhePhe, Extracellular
   H+ [extracellular space] + Phenylalanyl-Phenylalanine [extracellular space] <-> H+ [cytosol] + Phenylalanyl-Phenylalanine [cytosol]
   Genes: SLC15A1 or SLC15A2

2123. Transport of PheProArg, Extracellular
   H+ [extracellular space] + Phenylalanyl-Prolyl-Arginine [extracellular space] <-> H+ [cytosol] + Phenylalanyl-Prolyl-Arginine [cytosol]
   Genes: SLC15A1 or SLC15A2

2124. Transport of PheSerTrp, Extracellular
   H+ [extracellular space] + Phenylalanyl-Seryl-Tryptophan [extracellular space] <-> H+ [cytosol] + Phenylalanyl-Seryl-Tryptophan [cytosol]
   Genes: SLC15A1 or SLC15A2

2125. Transport of PheTrpLeu, Extracellular
   H+ [extracellular space] + Phenylalanyl-Tryptophanyl-Leucine [extracellular space] <-> H+ [cytosol] + Phenylalanyl-Tryptophanyl-Leucine [cytosol]
   Genes: SLC15A1 or SLC15A2

2126. Transport of Phetyr, Extracellular
   H+ [extracellular space] + Phenylalanyl-Tyrosine [extracellular space] <-> H+ [cytosol] + Phenylalanyl-Tyrosine [cytosol]
   Genes: SLC15A1 or SLC15A2

2127. Transport of PhetyrLys, Extracellular
   H+ [extracellular space] + Phenylalanyl-Tyrosinyl-Lysine [extracellular space] <-> H+ [cytosol] + Phenylalanyl-Tyrosinyl-Lysine [cytosol]
   Genes: SLC15A1 or SLC15A2

2128. Transport of ProArgCys, Extracellular
   H+ [extracellular space] + Prolyl-Arginyl-Cysteine [extracellular space] <-> H+ [cytosol] + Prolyl-Arginyl-Cysteine [cytosol]
   Genes: SLC15A1 or SLC15A2

2129. Transport of ProCys, Extracellular
   H+ [extracellular space] + Prolyl-Cysteine [extracellular space] <-> H+ [cytosol] + Prolyl-Cysteine [cytosol]
   Genes: SLC15A1 or SLC15A2

2130. Transport of ProGluLys, Extracellular
   H+ [extracellular space] + Prolyl-Glutamatsyl-Lysine [extracellular space] <-> H+ [cytosol] + Prolyl-Glutamatsyl-Lysine [cytosol]
   Genes: SLC15A1 or SLC15A2

2131. Transport of ProPhe, Extracellular
   H+ [extracellular space] + Prolyl-Phenylalanine [extracellular space] <-> H+ [cytosol] + Prolyl-Phenylalanine [cytosol]
   Genes: SLC15A1 or SLC15A2

2132. Transport of ProProArg, Extracellular
   H+ [extracellular space] + Prolyl-Prolyl-Arginine [extracellular space] <-> H+ [cytosol] + Prolyl-Prolyl-Arginine [cytosol]
   Genes: SLC15A1 or SLC15A2

2133. Transport of ProTrpLys, Extracellular
   H+ [extracellular space] + Prolyl-Tryptophanyl-Lysine [extracellular space] <-> H+ [cytosol] + Prolyl-Tryptophanyl-Lysine [cytosol]
   Genes: SLC15A1 or SLC15A2

2134. Transport of ProValGln, Extracellular
   H+ [extracellular space] + Prolyl-Valyl-Glutamine [extracellular space] <-> H+ [cytosol] + Prolyl-Valyl-Glutamine [cytosol]
   Genes: SLC15A1 or SLC15A2

2135. Transport of SerArgAla, Extracellular
   H+ [extracellular space] + Seryl-Arginyl-Alanine [extracellular space] <-> H+ [cytosol] + Seryl-Arginyl-Alanine [cytosol]
   Genes: SLC15A1 or SLC15A2

2136. Transport of SerCysArg, Extracellular
   H+ [extracellular space] + Seryl-Cysteinyl-Arginine [extracellular space] <-> H+ [cytosol] + Seryl-Cysteinyl-Arginine [cytosol]
   Genes: SLC15A1 or SLC15A2

2137. Transport of SerGlyGlu, Extracellular
   H+ [extracellular space] + Seryl-Glycyl-Glutamate [extracellular space] <-> H+ [cytosol] + Seryl-Glycyl-Glutamate [cytosol]
   Genes: SLC15A1 or SLC15A2

2138. Transport of ValLeuPhe, Extracellular
   H+ [extracellular space] + Valyl-Leucyl-Phenylalanine [extracellular space] <-> H+ [cytosol] + Valyl-Leucyl-Phenylalanine [cytosol]
   Genes: SLC15A1 or SLC15A2

2139. Transport of ValPheArg, Extracellular
   H+ [extracellular space] + Valyl-Phenylalanyl-Arginine [extracellular space] <-> H+ [cytosol] + Valyl-Phenylalanyl-Arginine [cytosol]
   Genes: SLC15A1 or SLC15A2

2140. Transport of ValSerArg, Extracellular
   H+ [extracellular space] + Valyl-Seryl-Arginine [extracellular space] <-> H+ [cytosol] + Valyl-Seryl-Arginine [cytosol]
   Genes: SLC15A1 or SLC15A2

2141. Transport of ValTrpVal, Extracellular
   H+ [extracellular space] + Valyl-Tryptophanyl-Valine [extracellular space] <-> H+ [cytosol] + Valyl-Tryptophanyl-Valine [cytosol]
   Genes: SLC15A1 or SLC15A2

2142. Transport of TrpGlyAsp, Extracellular
   H+ [extracellular space] + Tryptophanyl-Glycyl-Aspartate [extracellular space] <-> H+ [cytosol] + Tryptophanyl-Glycyl-Aspartate [cytosol]
   Genes: SLC15A1 or SLC15A2

2143. Secretion of P-Cresol Sulfate
   P-Cresol Sulfate [cytosol] -> P-Cresol Sulfate [extracellular space]

2144. Transport of Trehalose, Reversible
   Trehalose [extracellular space] <-> Trehalose [cytosol]

2145. Transport of 6,7-Dihydrobiopterin
   6,7-Dihydrobiopterin [cytosol] <-> 6,7-Dihydrobiopterin [extracellular space]

2146. Transport of 5,6,7,8-Tetrahydrobiopterin
   Tetrahydrobiopterin [cytosol] <-> Tetrahydrobiopterin [extracellular space]

2147. Transport of 1-Docosatetraenoyglycerophosphoethanolamine (22:4, Delta 7, 10, 13, 16)
   1-Docosatetraenoyglycerophosphoethanolamine (22:4, Delta 7, 10, 13, 16) [extracellular space] <-> 1-Docosatetraenoyglycerophosphoethanolamine (22:4, Delta 7, 10, 13, 16) [cytosol]

2148. Transport of Lysopc A C26:1 (Delta 5)
   Lysopc A C26:1 (Delta 5) [extracellular space] <-> Lysopc A C26:1 (Delta 5) [cytosol]

2149. Transport of Lysopc A C28:0
   Lysopc A C28:0 [extracellular space] <-> Lysopc A C28:0 [cytosol]

2150. Extracellular Transport of gncore  1
   GlcNAc-alpha-1,4-Core 1 [cytosol] <-> GlcNAc-alpha-1,4-Core 1 [extracellular space]

2151. Extracellular Transport of gncore  2
   GlcNAc-alpha-1,4-Core 2 [cytosol] <-> GlcNAc-alpha-1,4-Core 2 [extracellular space]

2152. Transport of Homocystine
   L-Homocystine [cytosol] <-> L-Homocystine [extracellular space]

2153. Transport of AlaArgCys, Extracellular
   Alanyl-Arginyl-Cysteine [extracellular space] + H+ [extracellular space] <-> Alanyl-Arginyl-Cysteine [cytosol] + H+ [cytosol]
   Genes: SLC15A1 or SLC15A2

2154. Transport of GlnLysLys, Extracellular
   Glutaminyl-Lysyl-Lysine [extracellular space] + H+ [extracellular space] <-> Glutaminyl-Lysyl-Lysine [cytosol] + H+ [cytosol]
   Genes: SLC15A1 or SLC15A2

2155. Transport of GlnLysTrp, Extracellular
   Glutaminyl-Lysyl-Tryptophan [extracellular space] + H+ [extracellular space] <-> Glutaminyl-Lysyl-Tryptophan [cytosol] + H+ [cytosol]
   Genes: SLC15A1 or SLC15A2

2156. Transport of GluLeu, Extracellular
   Glutamyl-Leucine [extracellular space] + H+ [extracellular space] <-> Glutamyl-Leucine [cytosol] + H+ [cytosol]
   Genes: SLC15A1 or SLC15A2

2157. Transport of GluThr, Extracellular
   Glutamyl-Threonine [extracellular space] + H+ [extracellular space] <-> Glutamyl-Threonine [cytosol] + H+ [cytosol]
   Genes: SLC15A1 or SLC15A2

2158. Transport of GluTrpAla, Extracellular
   Glutamyl-Tryptophanyl-Alanine [extracellular space] + H+ [extracellular space] <-> Glutamyl-Tryptophanyl-Alanine [cytosol] + H+ [cytosol]
   Genes: SLC15A1 or SLC15A2

2159. Transport of GlyHisAsn, Extracellular
   Glycyl-Histidyl-Asparagine [extracellular space] + H+ [extracellular space] <-> Glycyl-Histidyl-Asparagine [cytosol] + H+ [cytosol]
   Genes: SLC15A1 or SLC15A2

2160. Transport of GlyHisLys, Extracellular
   Glycyl-Histidyl-Lysine [extracellular space] + H+ [extracellular space] <-> Glycyl-Histidyl-Lysine [cytosol] + H+ [cytosol]
   Genes: SLC15A1 or SLC15A2

2161. Transport of GlyLysCys, Extracellular
   Glycyl-Lysyl-Cysteine [extracellular space] + H+ [extracellular space] <-> Glycyl-Lysyl-Cysteine [cytosol] + H+ [cytosol]
   Genes: SLC15A1 or SLC15A2

2162. Transport of GlyLysPhe, Extracellular
   Glycyl-Lysyl-Phenylalanine [extracellular space] + H+ [extracellular space] <-> Glycyl-Lysyl-Phenylalanine [cytosol] + H+ [cytosol]
   Genes: SLC15A1 or SLC15A2

2163. Transport of GlytyrLys, Extracellular
   Glycyl-Tyrosyl-Lysine [extracellular space] + H+ [extracellular space] <-> Glycyl-Tyrosyl-Lysine [cytosol] + H+ [cytosol]
   Genes: SLC15A1 or SLC15A2

2164. Transport of HisArgCys, Extracellular
   H+ [extracellular space] + Histidyl-Arginyl-Cysteine [extracellular space] <-> H+ [cytosol] + Histidyl-Arginyl-Cysteine [cytosol]
   Genes: SLC15A1 or SLC15A2

2165. Transport of HisArgSer, Extracellular
   H+ [extracellular space] + Histidyl-Arginyl-Serine [extracellular space] <-> H+ [cytosol] + Histidyl-Arginyl-Serine [cytosol]
   Genes: SLC15A1 or SLC15A2

2166. Transport of HisCysCys, Extracellular
   H+ [extracellular space] + Histidyl-Cystyl-Cysteine [extracellular space] <-> H+ [cytosol] + Histidyl-Cystyl-Cysteine [cytosol]
   Genes: SLC15A1 or SLC15A2

2167. 3-Methoxytyramine secretion via secretory vesicle (ATP driven)
   3 3-Methoxytyramine [cytosol] + 2 ATP [cytosol] + 2 H2O [cytosol] -> 3 3-Methoxytyramine [extracellular space] + 2 ADP [cytosol] + 2 H+ [cytosol] + 2 Phosphate [cytosol]

2168. Oxidized glutathione irreversible active transport (rbc)
   ATP [cytosol] + Oxidized glutathione [cytosol] + H2O [cytosol] -> ADP [cytosol] + Oxidized glutathione [extracellular space] + H+ [cytosol] + Phosphate [cytosol]

2169. Orotic acid transport inout via proton symporter
   H+ [extracellular space] + Orotate [extracellular space] -> H+ [cytosol] + Orotate [cytosol]

2170. Transport of HisGlu, Extracellular
   H+ [extracellular space] + Histidyl-Glutamate [extracellular space] <-> H+ [cytosol] + Histidyl-Glutamate [cytosol]
   Genes: SLC15A1 or SLC15A2

2171. Transport of HisGluGln, Extracellular
   H+ [extracellular space] + Histidyl-Glutamyl-Glutamine [extracellular space] <-> H+ [cytosol] + Histidyl-Glutamyl-Glutamine [cytosol]
   Genes: SLC15A1 or SLC15A2

2172. Transport of HisHisLys, Extracellular
   H+ [extracellular space] + Histidyl-Histidyl-Lysine [extracellular space] <-> H+ [cytosol] + Histidyl-Histidyl-Lysine [cytosol]
   Genes: SLC15A1 or SLC15A2

2173. Transport of HisLysGlu, Extracellular
   H+ [extracellular space] + Histidyl-Lysyl-Glutamate [extracellular space] <-> H+ [cytosol] + Histidyl-Lysyl-Glutamate [cytosol]
   Genes: SLC15A1 or SLC15A2

2174. Transport of HisLysThr, Extracellular
   H+ [extracellular space] + Histidyl-Lysyl-Threonine [extracellular space] <-> H+ [cytosol] + Histidyl-Lysyl-Threonine [cytosol]
   Genes: SLC15A1 or SLC15A2

2175. Transport of HisMetGln, Extracellular
   H+ [extracellular space] + Histidyl-Methionyl-Glutamine [extracellular space] <-> H+ [cytosol] + Histidyl-Methionyl-Glutamine [cytosol]
   Genes: SLC15A1 or SLC15A2

2176. Transport of HisPheArg, Extracellular
   H+ [extracellular space] + Histidyl-Phenylalanyl-Arginine [extracellular space] <-> H+ [cytosol] + Histidyl-Phenylalanyl-Arginine [cytosol]
   Genes: SLC15A1 or SLC15A2

2177. Transport of HisProLys, Extracellular
   H+ [extracellular space] + Histidyl-Prolyl-Lysine [extracellular space] <-> H+ [cytosol] + Histidyl-Prolyl-Lysine [cytosol]
   Genes: SLC15A1 or SLC15A2

2178. Transport of HisTrpHis, Extracellular
   H+ [extracellular space] + Histidyl-Tryptophanyl-Histidine [extracellular space] <-> H+ [cytosol] + Histidyl-Tryptophanyl-Histidine [cytosol]
   Genes: SLC15A1 or SLC15A2

2179. Transport of IleArgIle, Extracellular
   H+ [extracellular space] + Isoleucyl-Arginyl-Isoleucine [extracellular space] <-> H+ [cytosol] + Isoleucyl-Arginyl-Isoleucine [cytosol]
   Genes: SLC15A1 or SLC15A2

2180. Transport of IleAsp, Extracellular
   H+ [extracellular space] + Isolecyl-Aspartate [extracellular space] <-> H+ [cytosol] + Isolecyl-Aspartate [cytosol]
   Genes: SLC15A1 or SLC15A2

2181. Transport of IleGlnGlu, Extracellular
   H+ [extracellular space] + Isolecyl-Glutaminyl-Glutamate [extracellular space] <-> H+ [cytosol] + Isolecyl-Glutaminyl-Glutamate [cytosol]
   Genes: SLC15A1 or SLC15A2

2182. Transport of IleTrptyr, Extracellular
   H+ [extracellular space] + Isolecyl-Tryptophanyl-Tyrosine [extracellular space] <-> H+ [cytosol] + Isolecyl-Tryptophanyl-Tyrosine [cytosol]
   Genes: SLC15A1 or SLC15A2

2183. Transport of LeuAlaArg, Extracellular
   H+ [extracellular space] + Leucyl-Alanyl-Arginine [extracellular space] <-> H+ [cytosol] + Leucyl-Alanyl-Arginine [cytosol]
   Genes: SLC15A1 or SLC15A2

2184. Transport of LeuLeuTrp, Extracellular
   H+ [extracellular space] + Leucyl-Leucyl-Tryptophan [extracellular space] <-> H+ [cytosol] + Leucyl-Leucyl-Tryptophan [cytosol]
   Genes: SLC15A1 or SLC15A2

2185. Transport of LeuSerTrp, Extracellular
   H+ [extracellular space] + Leucyl-Seryl-Tryptophan [extracellular space] <-> H+ [cytosol] + Leucyl-Seryl-Tryptophan [cytosol]
   Genes: SLC15A1 or SLC15A2

2186. Proton diffusion
   H+ [extracellular space] <-> H+ [cytosol]

2187. N-Acetylgalactosamine Export
   N-Acetyl-D-galactosamine [cytosol] -> N-Acetyl-D-galactosamine [extracellular space]

2188. CO2 transporter via diffusion
   CO2 [extracellular space] <-> CO2 [cytosol]

2189. Transport of Leutyrtyr, Extracellular
   H+ [extracellular space] + Leucyl-Tyrosyl-Tyrosine [extracellular space] <-> H+ [cytosol] + Leucyl-Tyrosyl-Tyrosine [cytosol]
   Genes: SLC15A1 or SLC15A2

2190. Transport of SerPheLys, Extracellular
   H+ [extracellular space] + Seryl-Phenylalanyl-Lysine [extracellular space] <-> H+ [cytosol] + Seryl-Phenylalanyl-Lysine [cytosol]
   Genes: SLC15A1 or SLC15A2

2191. Transport of ThrArgtyr, Extracellular
   H+ [extracellular space] + Threonyl-Arginyl-Tyrosine [extracellular space] <-> H+ [cytosol] + Threonyl-Arginyl-Tyrosine [cytosol]
   Genes: SLC15A1 or SLC15A2

2192. Transport of ThrAsntyr, Extracellular
   H+ [extracellular space] + Threonyl-Asparaginyl-Tyrosine [extracellular space] <-> H+ [cytosol] + Threonyl-Asparaginyl-Tyrosine [cytosol]
   Genes: SLC15A1 or SLC15A2

2193. Transport of ThrGlnGlu, Extracellular
   H+ [extracellular space] + Threonyl-Glutaminyl-Glutamate [extracellular space] <-> H+ [cytosol] + Threonyl-Glutaminyl-Glutamate [cytosol]
   Genes: SLC15A1 or SLC15A2

2194. Transport of ThrGlntyr, Extracellular
   H+ [extracellular space] + Threonyl-Glutaminyl-Tyrosine [extracellular space] <-> H+ [cytosol] + Threonyl-Glutaminyl-Tyrosine [cytosol]
   Genes: SLC15A1 or SLC15A2

2195. Transport of ThrMetArg, Extracellular
   H+ [extracellular space] + Threonyl-Methionyl-Arginine [extracellular space] <-> H+ [cytosol] + Threonyl-Methionyl-Arginine [cytosol]
   Genes: SLC15A1 or SLC15A2

2196. Transport of ThrThrArg, Extracellular
   H+ [extracellular space] + Threonyl-Threonyl-Arginine [extracellular space] <-> H+ [cytosol] + Threonyl-Threonyl-Arginine [cytosol]
   Genes: SLC15A1 or SLC15A2

2197. Transport of TrpAlaPro, Extracellular
   H+ [extracellular space] + Tryptophanyl-Alanyl-Proline [extracellular space] <-> H+ [cytosol] + Tryptophanyl-Alanyl-Proline [cytosol]
   Genes: SLC15A1 or SLC15A2

2198. Transport of TrpGluPro, Extracellular
   H+ [extracellular space] + Tryptophanyl-Glutamyl-Proline [extracellular space] <-> H+ [cytosol] + Tryptophanyl-Glutamyl-Proline [cytosol]
   Genes: SLC15A1 or SLC15A2

2199. Transport of TrpGlyLeu, Extracellular
   H+ [extracellular space] + Tryptophanyl-Glycyl-Leucine [extracellular space] <-> H+ [cytosol] + Tryptophanyl-Glycyl-Leucine [cytosol]
   Genes: SLC15A1 or SLC15A2

2200. Transport of TrpHisMet, Extracellular
   H+ [extracellular space] + Tryptophanyl-Histidyl-Methionine [extracellular space] <-> H+ [cytosol] + Tryptophanyl-Histidyl-Methionine [cytosol]
   Genes: SLC15A1 or SLC15A2

2201. Transport of TrpIleLys, Extracellular
   H+ [extracellular space] + Tryptophanyl-Isoleucyl-Lysine [extracellular space] <-> H+ [cytosol] + Tryptophanyl-Isoleucyl-Lysine [cytosol]
   Genes: SLC15A1 or SLC15A2

2202. Transport of TrpLys, Extracellular
   H+ [extracellular space] + Tryptophanyl-Lysine [extracellular space] <-> H+ [cytosol] + Tryptophanyl-Lysine [cytosol]
   Genes: SLC15A1 or SLC15A2

2203. Transport of TrpMetVal, Extracellular
   H+ [extracellular space] + Tryptophanyl-Methionyl-Valine [extracellular space] <-> H+ [cytosol] + Tryptophanyl-Methionyl-Valine [cytosol]
   Genes: SLC15A1 or SLC15A2

2204. Transport of TrpProGly, Extracellular
   H+ [extracellular space] + Tryptophanyl-Prolyl-Glycine [extracellular space] <-> H+ [cytosol] + Tryptophanyl-Prolyl-Glycine [cytosol]
   Genes: SLC15A1 or SLC15A2

2205. Transport of TrpProVal, Extracellular
   H+ [extracellular space] + Tryptophanyl-Prolyl-Valine [extracellular space] <-> H+ [cytosol] + Tryptophanyl-Prolyl-Valine [cytosol]
   Genes: SLC15A1 or SLC15A2

2206. Transport of TrpThrGlu, Extracellular
   H+ [extracellular space] + Tryptophanyl-Threonyl-Glutamate [extracellular space] <-> H+ [cytosol] + Tryptophanyl-Threonyl-Glutamate [cytosol]
   Genes: SLC15A1 or SLC15A2

2207. Transport of Trptyrtyr, Extracellular
   H+ [extracellular space] + Tryptophanyl-Tyrosyl-Tyrosine [extracellular space] <-> H+ [cytosol] + Tryptophanyl-Tyrosyl-Tyrosine [cytosol]
   Genes: SLC15A1 or SLC15A2

2208. Transport of TyrAlaPhe, Extracellular
   H+ [extracellular space] + Tyrosyl-Alaninyl-Phenylalanine [extracellular space] <-> H+ [cytosol] + Tyrosyl-Alaninyl-Phenylalanine [cytosol]
   Genes: SLC15A1 or SLC15A2

2209. Transport of TyrArgGlu, Extracellular
   H+ [extracellular space] + Tyrosyl-Arginyl-Glutamate [extracellular space] <-> H+ [cytosol] + Tyrosyl-Arginyl-Glutamate [cytosol]
   Genes: SLC15A1 or SLC15A2

2210. Transport of TyrArgSer, Extracellular
   H+ [extracellular space] + Tyrosyl-Arginyl-Serine [extracellular space] <-> H+ [cytosol] + Tyrosyl-Arginyl-Serine [cytosol]
   Genes: SLC15A1 or SLC15A2

2211. Transport of TyrCysGly, Extracellular
   H+ [extracellular space] + Tyrosyl-Cysteinyl-Glycine [extracellular space] <-> H+ [cytosol] + Tyrosyl-Cysteinyl-Glycine [cytosol]
   Genes: SLC15A1 or SLC15A2

2212. Transport of TyrCysThr, Extracellular
   H+ [extracellular space] + Tyrosyl-Cysteinyl-Threonine [extracellular space] <-> H+ [cytosol] + Tyrosyl-Cysteinyl-Threonine [cytosol]
   Genes: SLC15A1 or SLC15A2

2213. Transport of TyrThr, Extracellular
   H+ [extracellular space] + Tyrosyl-Threonine [extracellular space] <-> H+ [cytosol] + Tyrosyl-Threonine [cytosol]
   Genes: SLC15A1 or SLC15A2

2214. Transport of TyrTrpPhe, Extracellular
   H+ [extracellular space] + Tyrosyl-Tryptophanyl-Phenylalanine [extracellular space] <-> H+ [cytosol] + Tyrosyl-Tryptophanyl-Phenylalanine [cytosol]
   Genes: SLC15A1 or SLC15A2

2215. Transport of Tyrtyr, Extracellular
   H+ [extracellular space] + Tyrosyl-Tyrosine [extracellular space] <-> H+ [cytosol] + Tyrosyl-Tyrosine [cytosol]
   Genes: SLC15A1 or SLC15A2

2216. Phosphate transport in/out via three Na+ symporter
   3 Sodium [extracellular space] + Phosphate [extracellular space] <-> 3 Sodium [cytosol] + Phosphate [cytosol]
   Genes: SLC17A4 or SLC17A3 or SLC17A2 or SLC17A1 or SLC34A1 or SLC34A2

2217. Pyridoxal transport via diffusion
   Pyridoxal [extracellular space] <-> Pyridoxal [cytosol]

2218. Acetaldehyde reversible transport
   Acetaldehyde [extracellular space] <-> Acetaldehyde [cytosol]

2219. Transport of Digalactosylceramidesulfate
   Digalactosylceramidesulfate [cytosol] -> Digalactosylceramidesulfate [extracellular space]

2220. Transport of 1-Phosphatidyl-1D-Myo-Inositol
   Phosphatidylinositol (homo sapiens) [cytosol] -> Phosphatidylinositol (homo sapiens) [extracellular space]

2221. Transport of 1-Palmitoylglycerophosphoinositol
   1-Palmitoylglycerophosphoinositol [cytosol] -> 1-Palmitoylglycerophosphoinositol [extracellular space]

2222. Transport of 2-Palmitoylglycerophosphocholine
   2-Palmitoylglycerophosphocholine [extracellular space] <-> 2-Palmitoylglycerophosphocholine [cytosol]

2223. Transport of Sphingomyelin (D18:1/14:0)
   Sm (D18:1/14:0), Sphingomyelin [cytosol] -> Sm (D18:1/14:0), Sphingomyelin [extracellular space]

2224. Transport of Sphingomyelin (D18:1/15:0)
   Sm (D18:1/15:0), Sphingomyelin [cytosol] -> Sm (D18:1/15:0), Sphingomyelin [extracellular space]

2225. Transport of Sphingomyelin (D18:1/16:0)
   Sm (D18:1/16:0), Sphingomyelin [cytosol] -> Sm (D18:1/16:0), Sphingomyelin [extracellular space]

2226. Transport of Sphingomyelin (D18:1/16:1)
   Sm (D18:1/16:1), Sphingomyelin [cytosol] -> Sm (D18:1/16:1), Sphingomyelin [extracellular space]

2227. Transport of Sphingomyelin (D18:1/18:1)
   Sm (D18:1/18:1), Sphingomyelin [cytosol] -> Sm (D18:1/18:1), Sphingomyelin [extracellular space]

2228. Transport of Sphingomyelin (D18:1/20:1)
   Sm (D18:1/20:1), Sphingomyelin [cytosol] -> Sm (D18:1/20:1), Sphingomyelin [extracellular space]

2229. Transport of Sphingomyelin (D18:1/21:0)
   Sm (D18:1/21:0), Sphingomyelin [cytosol] -> Sm (D18:1/21:0), Sphingomyelin [extracellular space]

2230. Transport of Sphingomyelin (D18:1/22:0)
   Sm (D18:1/22:0), Sphingomyelin [cytosol] -> Sm (D18:1/22:0), Sphingomyelin [extracellular space]

2231. Transport of Sphingomyelin (D18:1/22:1)
   Sm (D18:1/22:1), Sphingomyelin [cytosol] -> Sm (D18:1/22:1), Sphingomyelin [extracellular space]

2232. Transport of Sphingomyelin (D18:0/25:0)
   Sm (D18:0/25:0), Sphingomyelin [cytosol] -> Sm (D18:0/25:0), Sphingomyelin [extracellular space]

2233. Transport of 1-Gamma-Linolenoyl-Cholesterol, Cholesterol-Ester (18:3, Delta 6, 9, 12)
   1-Gamma-Linolenoyl-Cholesterol, Cholesterol-Ester (18:3, Delta 6, 9, 12) [extracellular space] <-> 1-Gamma-Linolenoyl-Cholesterol, Cholesterol-Ester (18:3, Delta 6, 9, 12) [cytosol]

2234. Core4 (Mucin O-Glycan) Export
   Core4 g [golgi apparatus] -> Core4 g [extracellular space]

2235. Core7 (Mucin O-Glycan) Export
   Core7 g [golgi apparatus] -> Core7 g [extracellular space]

2236. Dst Antigen (Mucin O-Glycan) Export
   DsT antigen g [golgi apparatus] -> DsT antigen g [extracellular space]

2237. Galactosamine Import
   D Galactosamine [extracellular space] <-> D Galactosamine [cytosol]

2238. Menaquinone Secretion/ Uptake (Menaquinone 10)
   Menaquinone-10 [cytosol] <-> Menaquinone-10 [extracellular space]

2239. Menaquinone Secretion/ Uptake (Menaquinone 11)
   Menaquinone-11 [cytosol] <-> Menaquinone-11 [extracellular space]

2240. De-Fuc Form of Pa6 (W/O Peptide Linkage) Transport, Lysosome to Extracellular
   De-Fuc form of PA6 (w/o peptide linkage) [extracellular space] <-> De-Fuc form of PA6 (w/o peptide linkage) [cytosol]

2241. Transport of F1Alpha, Lysosomal
   F1alpha [extracellular space] <-> F1alpha [lysosome]

2242. Transport of F1Alpha, Golgi Apparatus
   F1alpha [extracellular space] <-> F1alpha [golgi apparatus]

2243. Tryptaminium Transport, Cytosol
   H+ [cytosol] + Tryptamine cytosol [cytosol] <-> H+ [extracellular space] + Tryptamine cytosol [extracellular space]
   Genes: SLC29A4

2244. Transport in via Sodium Symport into Extracellular Space
   Sodium [extracellular space] + Selenomethionine [extracellular space] -> Sodium [cytosol] + Selenomethionine [cytosol]
   Genes: SLC38A1 or SLC6A14 or SLC38A2 or SLC22A5 or (SLC6A19 and CLTRN) or (SLC6A19 and ACE2)

2245. Transport (ATP-Dependent) into Extracellular Space
   18R-HEPE [cytosol] + ATP [cytosol] + H2O [cytosol] -> 18R-HEPE [extracellular space] + ADP [cytosol] + H+ [cytosol] + Phosphate [cytosol]
   Genes: ABCC4 or ABCC1

2246. Transport (ATP-Dependent) into Extracellular Space
   5,15-DiHETE [cytosol] + ATP [cytosol] + H2O [cytosol] -> 5,15-DiHETE [extracellular space] + ADP [cytosol] + H+ [cytosol] + Phosphate [cytosol]
   Genes: ABCC4 or ABCC1

2247. Transport (ATP-Dependent) into Extracellular Space
   11-dehydrothromboxane B2 [cytosol] + ATP [cytosol] + H2O [cytosol] -> 11-dehydrothromboxane B2 [extracellular space] + ADP [cytosol] + H+ [cytosol] + Phosphate [cytosol]
   Genes: ABCC4 or ABCC1

2248. Transport by Ent1/Ent2 into Extracellular Space
   7,8-Dihydrobiopterin [extracellular space] <-> 7,8-Dihydrobiopterin [cytosol]
   Genes: SLC29A2 or SLC29A1

2249. Transport of 4-Hydroxybenzoate, Extracellular Space
   4-Hydroxybenzoate [cytosol] -> 4-Hydroxybenzoate [extracellular space]

2250. Transport of Succinic Semialdehyde, Extracellular Space
   Ecgonine methyl ester [cytosol] <-> Ecgonine methyl ester [extracellular space]

2251. Sodium proton antiporter  HNA is 11
   H+ [extracellular space] + Sodium [cytosol] <-> H+ [cytosol] + Sodium [extracellular space]
   Genes: SLC9A4 or SLC9A1 or SLC9A3 or SLC9A2 or SLC9A5

2252. Assumed Passive Diffusion into Extracellular Space
   Picolinic acid; pyridine-2-carboxylic acid [cytosol] <-> Picolinic acid; pyridine-2-carboxylic acid [extracellular space]

2253. Assumed Passive Diffusion into Extracellular Space
   L-Xylulose [cytosol] <-> L-Xylulose [extracellular space]

2254. Assumed Passive Diffusion into Extracellular Space
   Malonic dialdehyde [cytosol] <-> Malonic dialdehyde [extracellular space]

2255. Assumed Passive Diffusion into Extracellular Space
   2-Arachidonoylglycerol [cytosol] <-> 2-Arachidonoylglycerol [extracellular space]

2256. Transport (ATP-Dependent) into Extracellular Space
   ATP [cytosol] + H2O [cytosol] + Pristanic acid [cytosol] -> ADP [cytosol] + H+ [cytosol] + Phosphate [cytosol] + Pristanic acid [extracellular space]

2257. Transport (ATP-Dependent) into Extracellular Space
   12,13-hydroxyoctadec-9(Z)-enoate [cytosol] + ATP [cytosol] + H2O [cytosol] -> 12,13-hydroxyoctadec-9(Z)-enoate [extracellular space] + ADP [cytosol] + H+ [cytosol] + Phosphate [cytosol]

2258. Transport of Cocaine
   Cocaine [extracellular space] <-> Cocaine [cytosol]

2259. Guanine transport
   Guanine [extracellular space] <-> Guanine [cytosol]
   Genes: SLC29A2

2260. Menaquinone Secretion/ Uptake (Menaquinone 8)
   Menaquinone 8 [cytosol] <-> Menaquinone 8 [extracellular space]

2261. Lipoprotein Lipase
   1,2-Diacylglycerol-VLDL-Pool + H2O -> 1-Acylglycerol-VLDL-Pool + Fatty-Acid-VLDL-Pool  (extracellular space)
   Genes: LPL

2262. HMR 0017
   Smcfa-Blood-Pool -> 0.125 Nonanoate + 0.125 Heptylic Acid + 0.125 Undecylic Acid + 0.125 Valeric Acid + 0.125 Butyrate (n-C4:0) + 0.125 Caproic Acid + 0.125 Decanoate (n-C10:0) + 0.125 Octanoate (n-C8:0)  (extracellular space)

2263. HMR 0176
   Nonanoate [extracellular space] <-> Nonanoate [cytosol]
   Genes: SLC27A6 or FABP3 or SLC27A1 or CD36 or SLC27A3 or FABP2 or FABP1 or FABP7 or FABP5 or SLC27A4 or FABP6 or FABP4 or FABP12 or FABP9

2264. HMR 0170
   Heptylic Acid [extracellular space] <-> Heptylic Acid [cytosol]
   Genes: SLC27A6 or FABP3 or SLC27A1 or CD36 or SLC27A3 or FABP2 or FABP1 or FABP7 or FABP5 or SLC27A4 or FABP6 or FABP4 or FABP12 or FABP9

2265. HMR 0183
   Undecylic Acid [extracellular space] <-> Undecylic Acid [cytosol]
   Genes: SLC27A6 or FABP3 or SLC27A1 or CD36 or SLC27A3 or FABP2 or FABP1 or FABP7 or FABP5 or SLC27A4 or FABP6 or FABP4 or FABP12 or FABP9

2266. HMR 0164
   Valeric Acid [extracellular space] <-> Valeric Acid [cytosol]
   Genes: SLC27A6 or FABP3 or SLC27A1 or CD36 or SLC27A3 or FABP2 or FABP1 or FABP7 or FABP5 or SLC27A4 or FABP6 or FABP4 or FABP12 or FABP9

2267. HMR 0167
   Caproic Acid [extracellular space] <-> Caproic Acid [cytosol]
   Genes: SLC27A6 or FABP3 or SLC27A1 or CD36 or SLC27A3 or FABP2 or FABP1 or FABP7 or FABP5 or SLC27A4 or FABP6 or FABP4 or FABP12 or FABP9

2268. Octanoate transport via diffusion
   Octanoate (n-C8:0) [extracellular space] <-> Octanoate (n-C8:0) [cytosol]

2269. HMR 0019
   Cholesterol ester (from FULLR2) [extracellular space] -> Cholesterol ester (from FULLR2) [lysosome]
   Genes: SCARB1

2270. Hypoxanthine transport
   Hypoxanthine [extracellular space] <-> Hypoxanthine [cytosol]
   Genes: SLC29A2

2271. Transport of 3-Hydroxy-Glutarate, Extracellular
   3-Hydroxy-Glutarate [cytosol] -> 3-Hydroxy-Glutarate [extracellular space]

2272. Transport of Glutaconate, Extracellular
   Glutaconate [cytosol] -> Glutaconate [extracellular space]

2273. Transport of 3-Hydroxy-Sebacic Acid, Extracellular
   3-Hydroxy-Sebacic Acid [cytosol] -> 3-Hydroxy-Sebacic Acid [extracellular space]

2274. HMR 0317
   ATP [cytosol] + Behenate, Docosanoate [cytosol] + H2O [cytosol] -> ADP [cytosol] + Behenate, Docosanoate [extracellular space] + H+ [cytosol] + Phosphate [cytosol]
   Genes: ABCA1

2275. HMR 0321
   ATP [cytosol] + 13Z)-13-docosenoic acid [cytosol] + H2O [cytosol] -> ADP [cytosol] + 13Z)-13-docosenoic acid [extracellular space] + H+ [cytosol] + Phosphate [cytosol]
   Genes: ABCA1

2276. Transport of 3-Hydoxy-Suberic Acid, Extracellular
   3-Hydoxy-Suberic Acid [cytosol] -> 3-Hydoxy-Suberic Acid [extracellular space]

2277. Transport of 7-Hydroxy-Octanoate, Extracellular
   7-Hydroxy-Octanoate [cytosol] -> 7-Hydroxy-Octanoate [extracellular space]

2278. Transport of Ethylmalonic Acid
   Ethylmalonic Acid [cytosol] -> Ethylmalonic Acid [extracellular space]

2279. Transport of Methyl-Succinate
   Methyl-Succinate [cytosol] -> Methyl-Succinate [extracellular space]

2280. Transport of Suberyl-Glycine
   Suberyl-Glycine [cytosol] -> Suberyl-Glycine [extracellular space]

2281. Transport of 4-Hydroxy-Butyrate, Extracellular
   4-Hydroxy-Butyrate [cytosol] -> 4-Hydroxy-Butyrate [extracellular space]

2282. Transport of Sphingomyelin (D18:1/18:0), Active
   ATP [cytosol] + H2O [cytosol] + Sm (D18:1/18:0), Sphingomyelin [cytosol] -> ADP [cytosol] + H+ [cytosol] + Phosphate [cytosol] + Sm (D18:1/18:0), Sphingomyelin [extracellular space]
   Genes: ABCB1 or ABCC1

2283. Transport of Sphingomyelin (D18:1/18:1), Active
   ATP [cytosol] + H2O [cytosol] + Sm (D18:1/18:1), Sphingomyelin [cytosol] -> ADP [cytosol] + H+ [cytosol] + Phosphate [cytosol] + Sm (D18:1/18:1), Sphingomyelin [extracellular space]
   Genes: ABCB1 or ABCC1

2284. Transport of Sphingomyelin (D18:1/20:1), Active
   ATP [cytosol] + H2O [cytosol] + Sm (D18:1/20:1), Sphingomyelin [cytosol] -> ADP [cytosol] + H+ [cytosol] + Phosphate [cytosol] + Sm (D18:1/20:1), Sphingomyelin [extracellular space]
   Genes: ABCB1 or ABCC1

2285. Transport of Sphingomyelin (D18:1/22:0), Active Transport
   ATP [cytosol] + H2O [cytosol] + Sm (D18:1/22:0), Sphingomyelin [cytosol] -> ADP [cytosol] + H+ [cytosol] + Phosphate [cytosol] + Sm (D18:1/22:0), Sphingomyelin [extracellular space]
   Genes: ABCB1 or ABCC1

2286. Transport of Sphingomyelin (D18:1/22:1), Active
   ATP [cytosol] + H2O [cytosol] + Sm (D18:1/22:1), Sphingomyelin [cytosol] -> ADP [cytosol] + H+ [cytosol] + Phosphate [cytosol] + Sm (D18:1/22:1), Sphingomyelin [extracellular space]
   Genes: ABCB1 or ABCC1

2287. Transport of Sphingomyelin (D18:1/23:0), Active
   ATP [cytosol] + H2O [cytosol] + Sm (D18:1/23:0), Sphingomyelin [cytosol] -> ADP [cytosol] + H+ [cytosol] + Phosphate [cytosol] + Sm (D18:1/23:0), Sphingomyelin [extracellular space]
   Genes: ABCB1 or ABCC1

2288. Transport of Sphingomyelin (D18:0/24:0), Active Transport
   ATP [cytosol] + H2O [cytosol] + Sm (D18:0/24:0), Sphingomyelin [cytosol] -> ADP [cytosol] + H+ [cytosol] + Phosphate [cytosol] + Sm (D18:0/24:0), Sphingomyelin [extracellular space]
   Genes: ABCB1 or ABCC1

2289. Transport of Sphingomyelin (D18:0/25:0), Active Transport
   ATP [cytosol] + H2O [cytosol] + Sm (D18:0/25:0), Sphingomyelin [cytosol] -> ADP [cytosol] + H+ [cytosol] + Phosphate [cytosol] + Sm (D18:0/25:0), Sphingomyelin [extracellular space]
   Genes: ABCB1 or ABCC1

2290. Transport of 7Z, 10Z-Hexadecadienoic Acid into Extracellular Space
   ATP [cytosol] + H2O [cytosol] + 7Z,10Z-Hexadecadienoic Acid [cytosol] -> ADP [cytosol] + H+ [cytosol] + Phosphate [cytosol] + 7Z,10Z-Hexadecadienoic Acid [extracellular space]

2291. Transport of Trans-Delta-2-Heptadecanoic Acid, Extracellular
   ATP [cytosol] + H2O [cytosol] + Trans-Delta-2-Heptadecanoic Acid [cytosol] -> ADP [cytosol] + H+ [cytosol] + Trans-Delta-2-Heptadecanoic Acid [extracellular space] + Phosphate [cytosol]

2292. Transport of Androst-4-Ene-3, 17-Dione, Extracellular
   Androst-4-ene-3,17-dione [cytosol] + ATP [cytosol] + H2O [cytosol] -> ADP [cytosol] + Androst-4-ene-3,17-dione [extracellular space] + H+ [cytosol] + Phosphate [cytosol]
   Genes: ABCB1

2293. Transport of 5Alpha-Androstane-3, 17-Dione, Extracellular
   5alpha-androstane-3,17-dione [cytosol] + ATP [cytosol] + H2O [cytosol] -> ADP [cytosol] + 5alpha-androstane-3,17-dione [extracellular space] + H+ [cytosol] + Phosphate [cytosol]
   Genes: ABCB1

2294. Transport of 5Alpha-Androstane-3Alpha, 17Beta-Diol, Extracellular
   5alpha-androstane-3alpha,17beta-diol [cytosol] + ATP [cytosol] + H2O [cytosol] -> 5alpha-androstane-3alpha,17beta-diol [extracellular space] + ADP [cytosol] + H+ [cytosol] + Phosphate [cytosol]
   Genes: ABCB1

2295. Transport of 2-Methoxyestrone, Extracellular
   2-Methoxyestrone [cytosol] + ATP [cytosol] + H2O [cytosol] -> 2-Methoxyestrone [extracellular space] + ADP [cytosol] + H+ [cytosol] + Phosphate [cytosol]
   Genes: ABCB1

2296. Transport of 2-Methoxyestradiol-17Beta, Extracellular
   2-Methoxyestradiol-17beta [cytosol] + ATP [cytosol] + H2O [cytosol] -> 2-Methoxyestradiol-17beta [extracellular space] + ADP [cytosol] + H+ [cytosol] + Phosphate [cytosol]
   Genes: ABCB1

2297. Transport of 21-Hydroxyallopregnanolone, Extracellular
   21-hydroxyallopregnanolone [cytosol] + ATP [cytosol] + H2O [cytosol] -> 21-hydroxyallopregnanolone [extracellular space] + ADP [cytosol] + H+ [cytosol] + Phosphate [cytosol]
   Genes: ABCB1

2298. Transport of 11-Deoxycorticosterone, Extracellular
   11-Deoxycorticosterone [cytosol] + ATP [cytosol] + H2O [cytosol] -> 11-Deoxycorticosterone [extracellular space] + ADP [cytosol] + H+ [cytosol] + Phosphate [cytosol]
   Genes: ABCB1